Organism: Pseudomonas paraeruginosa PA7
EC: 1.2.1.70
Copies in the complex: 2

## Function
Catalyzes the NADPH-dependent reduction of glutamyl-tRNA(Glu) to glutamate 1-semialdehyde (GSA).

## Reactions catalysed
8 L-Glutamyl-tRNA(Glu) + 8 NADPH => 8 tRNA(Glu) + 8 NADP + 8 (S)-4-amino-5-oxopentanoate

Enzyme or complex:  glutamyl-tRNA reductase (Glutamyl-tRNA reductase, hemA, UniProt A6VC62)